Predictive pathway model of ethylene biosynthesis and signaling under drought stress in wheat
Integrated morpho-physiological, metabolomic and transcriptomic profiling uncovers ethylene-mediated metabolic regulation shaping drought resilience in wheat. Arzoo Ahad, et al. BMC Plant Biol. 2026;26(NA). PMC13317237, F6

Predictive pathway model of ethylene biosynthesis and signaling under drought stress in wheat. The model summarizes key biosynthetic and signaling genes, their regulation under stress, and the proposed interaction between root and shoot responses
